CadherinOther;StructuralAndAdhesion
Organism: Homo sapiens
Source: Surfaceome, subclasses

Members (7):
1. DSC1, DSC2, DSC3, DSG1, DSG2, DSG3, DSG4